Data on one enzyme class from the literature (BRENDA) (part 2 of 4)

Inhibitors (-):
- no inhibition by pteridine analogues, such as methotrexate, or by hydrophobic diamino-quinazoline, -pyrimidine or -pteridine analogues, such as 2,4-diamino-6-(3,4-dichlorophenoxy)-quinazoline, or 2,4-diamino-6-benzyl-5-(3-phenylpropyl)-pyrimidine, or 2,4-diamino-6,7-diisopropylpteridine; Leishmania major [Murta 2009]
- (2S)-2-[[4-[(6aR)-3-amino-1,9-dioxo-5,6,6a,7-tetrahydro-4H-imidazo[3,4-f]pteridin-8-yl]benzoyl]amino]pentanedioic acid (competitive substrate analogue); Leishmania major [Murta 2009]
- (2S)-2-[[4-[(6aR)-3-amino-1,9-dioxo-5,6,6a,7-tetrahydro-4H-imidazol[3,4-f]pteridin-8-yl]benzoyl]amino]pentanedioate; Leishmania major [Murta 2009]
- (2S)-2-[[4-[(6aR)-3-amino-1,9-dioxo-5,6,6a,7-tetrahydro-4H-imidazol[3,4-f]pteridin-8-yl]benzoyl]amino]pentanedioic acid (5,10-formyltetrahydrofolate substrate analogue inhibits dehydrogenase activity); Leishmania major [Murta 2009]
- 2,2'-dipyridyl; Pisum sativum [Cossins 1970]
- 2,4-diamino-6-(3,4-dichlorophenoxy)-quinazoline; Leishmania major [Murta 2009]
- 2,4-diamino-6-benzyl-5-(3-phenylpropyl)-pyrimidine; Leishmania major [Murta 2009]
- ATP; Escherichia coli, Clostridium cylindrosporum, Salmonella enterica subsp. enterica serovar Typhimurium [Dev 1978, Harvey 1975, Uyeda 1967, Dalal 1967]
- Borate (inhibition reversible by potassium); Saccharomyces cerevisiae [Ramasastri 1962]
- Ca2+; Saccharomyces cerevisiae, Bos taurus [Paukert 1980, Ramasastri 1962, Yeh 1965]
- dihydropteroylmonoglutamate (competitive inhibition); Pisum sativum [Kirk 1995]
- dihydropteroylpentaglutamate (competitive inhibition); Pisum sativum [Kirk 1995]
- folic acid; Sus scrofa [Cohen 1978]
- folic acid (competitive against methylenetetrahydrofolate); Sus scrofa [Tan 1977]
- formaldehyde (50% inhibition at 2.5 mM); Saccharomyces cerevisiae [Ramasastri 1962]
- formaldehyde (above 0.4 mM); Bos taurus [Yeh 1965]
- GTP; Escherichia coli, Salmonella enterica subsp. enterica serovar Typhimurium [Dev 1978, Harvey 1975, Dalal 1967]
- guanine (48% inhibition); Enterococcus faecium [Albrecht 1968]
- iodoacetate; Pisum sativum [Cossins 1970]
- Iodosobenzoate; Enterococcus faecium [Albrecht 1968]
- ITP; Salmonella enterica subsp. enterica serovar Typhimurium [Dalal 1967]
- LY354899 (i.e. 5,6,7,8-tetrahydro N5,N10-carbonylfolic acid); Leishmania major [Eadsforth 2012]
- methotrexate; Leishmania major [Murta 2009]
- Mg2+; Saccharomyces cerevisiae, Bos taurus [Paukert 1980, Ramasastri 1962, Yeh 1965]
- Mg2+ (inhibition of 5%); Enterococcus faecium [Albrecht 1968]
- N-ethylmaleimide; Enterococcus faecium, Bos taurus [Albrecht 1968, Yeh 1965]
- N10-formyltetrahydrofolate; Escherichia coli [Dev 1978, Harvey 1975]
- NAD+; Sus scrofa, Moorella thermoacetica [Tan 1977, O'Brien 1973]
- NADPH; Sus scrofa, Homo sapiens [Tan 1977, Pelletier J.N.; MacKenzie 1995]
- NADPH (against NADP+ and methylentetrahydrofolate); Sus scrofa [Cohen 1978]
- o-phenanthroline; Pisum sativum [Cossins 1970]
- p-chloromercuribenzoate; Enterococcus faecium, Saccharomyces cerevisiae [Albrecht 1968, Ramasastri 1962]
- p-chloromercuribenzoate (inhibition reversible by dimercaptopropanol); Bos taurus [Yeh 1965]
- phenacyl bromide; Bos taurus [Yeh 1965]
- phosphate (competitive inhibitor against NADP+); Homo sapiens [Christensen 2008]
- phosphate (the NADP+-dependent methylenetetrahydrofolate dehydrogenase activity is inhibited by phosphate, competitive inhibition); Mus musculus, Rattus norvegicus [Shin 2014]
- potassium phosphate (effect on NADP+-dependent dehydrogenase activity); Photobacterium phosphoreum [Pawelek 1996]
- potassium sulfate (effect on NADP+-dependent dehydrogenase activity); Photobacterium phosphoreum [Pawelek 1996]
- pteroylglutamate (competitive inhibition); Pisum sativum [Kirk 1995]
- pteroylglutamates; Pisum sativum [Kirk 1995]
- pteroylglutamates (containing 1 to 7 glutamyl residues); Sus scrofa [Ross 1984]

Ki:
- 0.000105 mM for (2S)-2-[[4-[(6aR)-3-amino-1,9-dioxo-5,6,6a,7-tetrahydro-4H-imidazo[3,4-f]pteridin-8-yl]benzoyl]amino]pentanedioic acid (pH 7.3, 27°C, Leishmania wild-type growth is inhibited with an EC50 of 1.1 microM, DHCH1 or formate-tetrahydrofolate ligase overexpressing (FTL) Leishmania transfectants show 4-5fold or 3fold resistance, respectively); Leishmania major [Murta 2009]
- 0.000105 mM for (2S)-2-[[4-[(6aR)-3-amino-1,9-dioxo-5,6,6a,7-tetrahydro-4H-imidazol[3,4-f]pteridin-8-yl]benzoyl]amino]pentanedioate; Leishmania major [Murta 2009]
- 0.000105 mM for LY354899 (pH and temperature not specified in the publication); Leishmania major [Eadsforth 2012]
- 0.003 mM for dihydropteroylpentaglutamate (varying concentration of tetrahydropteroylmonoglutamate); Pisum sativum [Kirk 1995]
- 0.035 mM for dihydropteroylmonoglutamate (varying concentration of tetrahydropteroylmonoglutamate); Pisum sativum [Kirk 1995]
- 0.07 mM for N10-formyltetrahydrofolate; Escherichia coli [Dev 1978]
- 0.2 mM for NAD+; Moorella thermoacetica [O'Brien 1973]
- 0.34 mM for ATP; Salmonella enterica subsp. enterica serovar Typhimurium [Dalal 1967]
- 0.61 mM for pteroylglutamate (varying concentration of tetrahydropteroylmonoglutamate); Pisum sativum [Kirk 1995]

IC50:
- 0.000036 mM for methotrexate (wild type enzyme); Leishmania major [Murta 2009]
- 0.000041 mM for methotrexate (dhch1-/pXNG4-DHCH1 mutant, FV1 line); Leishmania major [Murta 2009]
- 0.0004 mM for 2,4-diamino-6-benzyl-5-(3-phenylpropyl)-pyrimidine (dhch1-/pXNG4-DHCH1 mutant, FV1 line); Leishmania major [Murta 2009]
- 0.00044 mM for 2,4-diamino-6-benzyl-5-(3-phenylpropyl)-pyrimidine (wild type enzyme); Leishmania major [Murta 2009]
- 0.00068 mM for 2,4-diamino-6-(3,4-dichlorophenoxy)-quinazoline (wild type enzyme); Leishmania major [Murta 2009]
- 0.00076 mM for 2,4-diamino-6-(3,4-dichlorophenoxy)-quinazoline (dhch1-/pXNG4-DHCH1 mutant, FV1 line); Leishmania major [Murta 2009]
- 0.0011 mM for (2S)-2-[[4-[(6aR)-3-amino-1,9-dioxo-5,6,6a,7-tetrahydro-4H-imidazo[3,4-f]pteridin-8-yl]benzoyl]amino]pentanedioic acid (50% growth inhibition of wild-type cell line); Leishmania major [Murta 2009]
- 0.0011 mM for (2S)-2-[[4-[(6aR)-3-amino-1,9-dioxo-5,6,6a,7-tetrahydro-4H-imidazol[3,4-f]pteridin-8-yl]benzoyl]amino]pentanedioic acid (wild type enzyme); Leishmania major [Murta 2009]
- 0.0033 mM for (2S)-2-[[4-[(6aR)-3-amino-1,9-dioxo-5,6,6a,7-tetrahydro-4H-imidazo[3,4-f]pteridin-8-yl]benzoyl]amino]pentanedioic acid (50% growth inhibition of null mutant with plasmid expressing formate-tetrahydrofolate ligase); Leishmania major [Murta 2009]
- 0.0037 mM for (2S)-2-[[4-[(6aR)-3-amino-1,9-dioxo-5,6,6a,7-tetrahydro-4H-imidazo[3,4-f]pteridin-8-yl]benzoyl]amino]pentanedioic acid (50% growth inhibition of wild-type with plasmid expressing formate-tetrahydrofolate ligase); Leishmania major [Murta 2009]
- 0.0045 mM for (2S)-2-[[4-[(6aR)-3-amino-1,9-dioxo-5,6,6a,7-tetrahydro-4H-imidazo[3,4-f]pteridin-8-yl]benzoyl]amino]pentanedioic acid (50% growth inhibition of null mutant with plasmid expressing the enzyme); Leishmania major [Murta 2009]
- 0.0045 mM for (2S)-2-[[4-[(6aR)-3-amino-1,9-dioxo-5,6,6a,7-tetrahydro-4H-imidazol[3,4-f]pteridin-8-yl]benzoyl]amino]pentanedioic acid (dhch1-/pXNG4-DHCH1 mutant, FV1 line); Leishmania major [Murta 2009]
- 0.0051 mM for (2S)-2-[[4-[(6aR)-3-amino-1,9-dioxo-5,6,6a,7-tetrahydro-4H-imidazo[3,4-f]pteridin-8-yl]benzoyl]amino]pentanedioic acid (50% growth inhibition of wild-type with plasmid expressing the enzyme (overexpressing it as a result)); Leishmania major [Murta 2009]
- 0.0051 mM for (2S)-2-[[4-[(6aR)-3-amino-1,9-dioxo-5,6,6a,7-tetrahydro-4H-imidazol[3,4-f]pteridin-8-yl]benzoyl]amino]pentanedioic acid (WT/pXNG4-DHCH mutant, FV1 line); Leishmania major [Murta 2009]

KM:
- Michaelis-Menten kinetics; Mus musculus, Rattus norvegicus, Clostridium perfringens [Shin 2014, Aluri 2016]
- 0.0004 mM for NADP+; Pisum sativum [Cossins 1970]
- 0.0011 mM for 5,10-methylenetetrahydrofolate (cofactor: NADP+); Photobacterium phosphoreum [Pawelek 1996]
- 0.002 mM for 5,10-methylenetetrahydrofolate; Oryctolagus cuniculus [Villar 1985]
- 0.004 mM for NADP+; Oryctolagus cuniculus [Villar 1985]
- 0.0077 mM for tetrahydropteroylglutamic acid; Pisum sativum [Cossins 1993]
- 0.008 mM for 5,10-methylenetetrahydrofolate (deuterated, NADP+-dependent bifunctional dehydrogenase-cyclohydrolase domain of the cytoplasmic trifunctional enzyme); Homo sapiens [Pawelek 1998]
- 0.008 mM for NADP+; Mus musculus [Gardam 1988]
- 0.0088 mM for 5,10-methylenetetrahydropteroyltriglutamate; Clostridium cylindrosporum [Uyeda 1967]
- 0.009 mM for 5,10-methylenetetrahydrofolate (NADP+-dependent bifunctional dehydrogenase-cyclohydrolase domain of the cytoplasmic trifunctional enzyme); Homo sapiens [Pawelek 1998]
- 0.01 mM for 5,10-methylenetetrahydrofolate (bifunctional methylenetetrahydrofolate dehydrogenase-cyclohydrolase enzyme); Photobacterium phosphoreum [Pawelek 1998]
- 0.011 mM for NADP+; Ovis aries, Pisum sativum [Paukert 1980, Cossins 1993, Kirk 1995, Paukert 1976]
- 0.012 mM for 5,10-methylenetetrahydrofolate (NAD+-M2+-phopsphate-dependent mitochondrial dehydrogenase-cyclohydrolase enzyme); Homo sapiens [Pawelek 1998]
- 0.015 mM for 5,10-methylenetetrahydrofolate; Mus musculus [Gardam 1988]
- 0.016 mM for 5,10-methylenetetrahydrofolate (cofactor: NAD+); Photobacterium phosphoreum [Pawelek 1996]
- 0.018 mM for NADP+; Sus scrofa [Paukert 1980, Tan 1977, MacKenzie 1980]
- 0.021 mM for NADP+; Enterococcus faecium [Albrecht 1968]
- 0.021 mM for tetrahydropteroylmonoglutamate; Pisum sativum [Kirk 1995]
- 0.022 mM for 5,10-methylenetetrahydrofolate; Sus scrofa [Paukert 1980, Tan 1977, MacKenzie 1980]
- 0.022 mM for NADP+; Bos taurus [Yeh 1965]
- 0.022 mM for NADP+ (NADP+-dependent bifunctional dehydrogenase-cyclohydrolase domain of the cytoplasmic trifunctional enzyme); Homo sapiens [Pawelek 1998]
- 0.024 mM for 5,10-methylenetetrahydrofolate (bifunctional methylenetetrahydrofolate dehydrogenase-cyclohydrolase enzyme); Hyphomicrobium zavarzinii [Goenrich 2002]
- 0.025 mM for Tetrahydropteroylpentaglutamate; Pisum sativum [Kirk 1995]
- 0.026 mM for 5,10-methylenetetrahydrofolate; Enterococcus faecium, Clostridium cylindrosporum [Albrecht 1968, Uyeda 1967]
- 0.03 mM for 5,10-methylenetetrahydrofolate; Moorella thermoacetica [O'Brien 1973]
- 0.034 mM for NADP+; Clostridium cylindrosporum [Uyeda 1967]
- 0.037 mM for 5,10-methylenetetrahydrofolate; Saccharomyces cerevisiae [Ramasastri 1962]
- 0.038 mM for 5,10-methylenetetrahydrofolate; Saccharomyces cerevisiae [Paukert 1980]
- 0.038 mM for NADP+ (25 mM MOPS pH 7.3, 2.5 mM formaldehyde, 30 mM 2-mercaptoethanol, 27°C, with 250 microM 5,10-methylene-tetrahydrofolate); Leishmania major [Murta 2009]
- 0.038 mM for NADP+ (bifunctional methylenetetrahydrofolate dehydrogenase-cyclohydrolase enzyme); Photobacterium phosphoreum [Pawelek 1998]
- 0.038 mM for NADP+ (recombinant DHCH1); Leishmania major [Murta 2009]
- 0.039 mM for 5,10-methylenetetrahydrofolate; Ovis aries [Paukert 1980, Paukert 1976]
- 0.04 mM for 5,10-methylenetetrahydropteroylpoly-L-glutamate (pH 8.0, 30°C, monoglutamylated substrate, with NAD+); Mus musculus [Shin 2014]
- 0.042 mM for 5,10-methylenetetrahydropteroylpoly-L-glutamate (pH 8.0, 30°C, monoglutamylated substrate, with NADP+); Mus musculus [Shin 2014]
- 0.045 mM for 5,10-methylenetetrahydrofolate; Salmonella enterica subsp. enterica serovar Typhimurium [Dalal 1967]
- 0.068 mM for 5,10-methenyltetrahydrofolate (pH 7.6, 30°C, mutant enzyme G122D); Escherichia coli [Sah 2015]
- 0.08 mM for 5,10-methylenetetrahydrofolate; Bos taurus [Yeh 1965]
- 0.085 mM for NADP+ (pH 7.6, temperature not specified in the publication); Clostridium perfringens [Aluri 2016]
- 0.09 mM for NADP+; Moorella thermoacetica [Ljungdahl 1980, O'Brien 1973]
- 0.092 mM for NADP+; Salmonella enterica subsp. enterica serovar Typhimurium [Dalal 1967]
- 0.104 mM for 5,10-methenyltetrahydrofolate (pH 7.6, 30°C, mutant enzyme D121A); Escherichia coli [Sah 2015]
- 0.11 mM for NADP+; Saccharomyces cerevisiae [Paukert 1980]
- 0.12 mM for 5,10-methylene-tetrahydrofolate (25 mM MOPS pH 7.3, 2.5 mM formaldehyde, 1 mM NADP+, 30 mM 2-mercaptoethanol, 27°C); Leishmania major [Murta 2009]
- 0.12 mM for 5,10-methylene-tetrahydrofolate (recombinant DHCH1); Leishmania major [Murta 2009]
- 0.123 mM for 5,10-methylenetetrahydropteroylglutamate (pH 8.0, 30°C, at saturating concentrations of NADP+ (6.0 mM)); Homo sapiens [Shin 2017]
- 0.13 mM for 5,10-methylenetetrahydropteroylpoly-L-glutamate (pH 8.0, 30°C, polyglutamylated substrate, with NAD+); Mus musculus [Shin 2014]
- 0.13 mM for NADP+ (bifunctional methylenetetrahydrofolate dehydrogenase-cyclohydrolase enzyme); Hyphomicrobium zavarzinii [Goenrich 2002]
- 0.133 mM for 5,10-methylenetetrahydropteroylglutamate (pH 8.0, 30°C, at saturating concentrations of NAD+ (1.0 mM)); Homo sapiens [Shin 2017]
- 0.147 mM for NAD+ (pH 8.0, 30°C); Mus musculus [Shin 2014]
- 0.153 mM for 5,10-methylenetetrahydropteroylpoly-L-glutamate (pH 8.0, 30°C, polyglutamylated substrate, with NADP+); Mus musculus [Shin 2014]
- 0.17 mM for 5,10-methylenetetrahydrofolate; Bos taurus [Yeh 1965]
- 0.187 mM for NADP+ (pH 7.6, 30°C, wild-type enzyme); Escherichia coli [Sah 2015]
- 0.2 mM for NADP+; Photobacterium phosphoreum [Pawelek 1996]
- 0.205 mM for 5,10-methenyltetrahydrofolate (pH 7.6, 30°C, mutant enzyme K54S); Escherichia coli [Sah 2015]
- 0.21 mM for DL-tetrahydrofolic acid; Pisum sativum [Cossins 1970]
- 0.228 mM for (6R,S)-5,10-methylenetetrahydrofolate (pH 7.6, temperature not specified in the publication); Clostridium perfringens [Aluri 2016]
- 0.228 mM for 5,10-methylenetetrahydrofolate (pH 7.6, temperature not specified in the publication); Clostridium perfringens [Aluri 2016]
- 0.233 mM for NADP+ (pH 7.6, 30°C, mutant enzyme K54S); Escherichia coli [Sah 2015]
- 0.279 mM for 5,10-methenyltetrahydrofolate (pH 7.6, 30°C, wild-type enzyme); Escherichia coli [Sah 2015]
- 0.302 mM for 5,10-methenyltetrahydrofolate (pH 7.6, 30°C, mutant enzyme C58Y); Escherichia coli [Sah 2015]
- 0.302 mM for 5,10-methylenetetrahydropteroylpentaglutamate (pH 8.0, 30°C, at saturating concentrations of NADP+ (6.0 mM)); Homo sapiens [Shin 2017]
- 0.302 mM for NADP+ (pH 7.6, 30°C, mutant enzyme C58Y); Escherichia coli [Sah 2015]
- 0.359 mM for 5,10-methylenetetrahydropteroylpentaglutamate (pH 8.0, 30°C, at saturating concentrations of NAD+ (1.0 mM)); Homo sapiens [Shin 2017]
- 0.507 mM for NAD+ (NAD+-M2+-phopsphate-dependent mitochondrial dehydrogenase-cyclohydrolase enzyme); Homo sapiens [Pawelek 1998]
- 0.537 mM for NADP+ (pH 8.0, 30°C); Mus musculus [Shin 2014]
- 0.69 mM for NADP+; Saccharomyces cerevisiae [Ramasastri 1962]
- 0.79 mM for formaldehyde; Pisum sativum [Cossins 1970]
- 1.6 mM for 5,10-Methylenetetrahydropteroate; Clostridium cylindrosporum [Uyeda 1967]
- 4.76 mM for 5,10-methylenetetrahydrofolate; Photobacterium phosphoreum [Pawelek 1996]
- for NADP+ (mutation of Arg173 causes a 500fold increase in the Km value for NADP+, while mutation of Ser197 causes a 20fold increase); Homo sapiens [Christensen 2008]

kcat:
- 0.01 s-1 for 5,10-methenyltetrahydrofolate (pH 7.6, 30°C, mutant enzyme D121A); Escherichia coli [Sah 2015]
- 0.06 s-1 for 5,10-methenyltetrahydrofolate (pH 7.6, 30°C, mutant enzyme G122D); Escherichia coli [Sah 2015]
- 1.1 s-1 for NADP+ (pH 8.0, 30°C); Mus musculus [Shin 2014]
- 1.3 s-1 for 5,10-methylenetetrahydropteroylpoly-L-glutamate (pH 8.0, 30°C, monoglutamylated substrate, with NADP+); Mus musculus [Shin 2014]
- 1.5 s-1 for 5,10-methylenetetrahydropteroylglutamate (pH 8.0, 30°C, at saturating concentrations of NADP+ (6.0 mM)); Homo sapiens [Shin 2017]
- 10 s-1 for NADP+ (25 mM MOPS pH 7.3, 2.5 mM formaldehyde, 30 mM 2-mercaptoethanol, 27°C); Leishmania major [Murta 2009]
- 10 s-1 for NADP+ (NADP+-dependent bifunctional dehydrogenase-cyclohydrolase domain of the cytoplasmic trifunctional enzyme); Homo sapiens [Pawelek 1998]
- 10 s-1 for NADP+ (recombinant DHCH1, 1 mM NADP+); Leishmania major [Murta 2009]
- 113 s-1 for NADP+; Photobacterium phosphoreum [Pawelek 1996]
- 12.3 s-1 for NADP+ (pH 7.6, 30°C, mutant enzyme K54S); Escherichia coli [Sah 2015]
- 12.4 s-1 for 5,10-methylenetetrahydropteroylglutamate (pH 8.0, 30°C, at saturating concentrations of NAD+ (1.0 mM)); Homo sapiens [Shin 2017]
- 136 s-1 for NAD+; Photobacterium phosphoreum [Pawelek 1996]
- 14 s-1 for 5,10-methylene tetrahydrofolate (recombinant DHCH1, 0.25 mM substrate); Leishmania major [Murta 2009]
- 14 s-1 for 5,10-methylene-tetrahydrofolate (25 mM MOPS pH 7.3, 2.5 mM formaldehyde, 1 mM NADP+, 30 mM 2-mercaptoethanol, 27°C); Leishmania major [Murta 2009]
- 14.3 s-1 for 5,10-methenyltetrahydrofolate (pH 7.6, 30°C, mutant enzyme K54S); Escherichia coli [Sah 2015]
- 15.4 s-1 for 5,10-methylenetetrahydropteroylpentaglutamate (pH 8.0, 30°C, at saturating concentrations of NAD+ (1.0 mM)); Homo sapiens [Shin 2017]
- 17.08 s-1 for NADP+ (pH 7.6, 30°C, wild-type enzyme); Escherichia coli [Sah 2015]
- 19.9 s-1 for 5,10-methenyltetrahydrofolate (pH 7.6, 30°C, wild-type enzyme); Escherichia coli [Sah 2015]
- 2.6 s-1 for 5,10-methenyltetrahydrofolate (pH 7.6, 30°C, mutant enzyme C58Y); Escherichia coli [Sah 2015]
- 2.7 s-1 for 5,10-methylenetetrahydropteroylpoly-L-glutamate (pH 8.0, 30°C, monoglutamylated substrate, with NAD+); Mus musculus [Shin 2014]
- 2.8 s-1 for NADP+ (pH 7.6, 30°C, mutant enzyme C58Y); Escherichia coli [Sah 2015]
- 3.2 s-1 for 5,10-methylenetetrahydrofolate (deuterated, NADP+-dependent bifunctional dehydrogenase-cyclohydrolase domain of the cytoplasmic trifunctional enzyme); Homo sapiens [Pawelek 1998]
- 3.6 s-1 for NAD+ (pH 8.0, 30°C); Mus musculus [Shin 2014]
- 3.8 s-1 for NADP+ (substrate constant: methylenetetrahydrofolate, deuterated, NADP+-dependent bifunctional dehydrogenase-cyclohydrolase domain of the cytoplasmic trifunctional enzyme); Homo sapiens [Pawelek 1998]
- 6.4 s-1 for 5,10-methylenetetrahydropteroylpentaglutamate (pH 8.0, 30°C, at saturating concentrations of NADP+ (6.0 mM)); Homo sapiens [Shin 2017]
- 7.2 s-1 for 5,10-methylenetetrahydropteroylpoly-L-glutamate (pH 8.0, 30°C, polyglutamylated substrate, with NADP+); Mus musculus [Shin 2014]
- 8.8 s-1 for 5,10-methylenetetrahydropteroylpoly-L-glutamate (pH 8.0, 30°C, polyglutamylated substrate, with NAD+); Mus musculus [Shin 2014]
- 9.4 s-1 for 5,10-methylenetetrahydrofolate (NADP+-dependent bifunctional dehydrogenase-cyclohydrolase domain of the cytoplasmic trifunctional enzyme); Homo sapiens [Pawelek 1998]

kcat/KM:
- 0.096 mM-1 s-1 for 5,10-methenyltetrahydrofolate (pH 7.6, 30°C, mutant enzyme D121A); Escherichia coli [Sah 2015]
- 0.88 mM-1 s-1 for 5,10-methenyltetrahydrofolate (pH 7.6, 30°C, mutant enzyme G122D); Escherichia coli [Sah 2015]
- 12 mM-1 s-1 for 5,10-methylenetetrahydropteroylglutamate (pH 8.0, 30°C, at saturating concentrations of NADP+ (6.0 mM)); Homo sapiens [Shin 2017]
- 120 mM-1 s-1 for 5,10-methylene-tetrahydrofolate (25 mM MOPS pH 7.3, 2.5 mM formaldehyde, 1 mM NADP+, 30 mM 2-mercaptoethanol, 27°C); Leishmania major [Murta 2009]
- 2.05 mM-1 s-1 for NADP+ (pH 8.0, 30°C); Mus musculus [Shin 2014]
- 21 mM-1 s-1 for 5,10-methylenetetrahydropteroylpentaglutamate (pH 8.0, 30°C, at saturating concentrations of NADP+ (6.0 mM)); Homo sapiens [Shin 2017]
- 24.49 mM-1 s-1 for NAD+ (pH 8.0, 30°C); Mus musculus [Shin 2014]
- 260 mM-1 s-1 for NADP+ (25 mM MOPS pH 7.3, 2.5 mM formaldehyde, 30 mM 2-mercaptoethanol, 27°C, with 250 microM 5,10-methylene-tetrahydrofolate); Leishmania major [Murta 2009]
- 30.95 mM-1 s-1 for 5,10-methylenetetrahydropteroylpoly-L-glutamate (pH 8.0, 30°C, monoglutamylated substrate, with NADP+); Mus musculus [Shin 2014]
- 43 mM-1 s-1 for 5,10-methylenetetrahydropteroylpentaglutamate (pH 8.0, 30°C, at saturating concentrations of NAD+ (1.0 mM)); Homo sapiens [Shin 2017]
- 47.06 mM-1 s-1 for 5,10-methylenetetrahydropteroylpoly-L-glutamate (pH 8.0, 30°C, polyglutamylated substrate, with NADP+); Mus musculus [Shin 2014]
- 52.7 mM-1 s-1 for NADP+ (pH 7.6, 30°C, mutant enzyme K54S); Escherichia coli [Sah 2015]
- 67.5 mM-1 s-1 for 5,10-methylenetetrahydropteroylpoly-L-glutamate (pH 8.0, 30°C, monoglutamylated substrate, with NAD+); Mus musculus [Shin 2014]
- 67.69 mM-1 s-1 for 5,10-methylenetetrahydropteroylpoly-L-glutamate (pH 8.0, 30°C, polyglutamylated substrate, with NAD+); Mus musculus [Shin 2014]
- 69.8 mM-1 s-1 for 5,10-methenyltetrahydrofolate (pH 7.6, 30°C, mutant enzyme K54S); Escherichia coli [Sah 2015]
- 71.3 mM-1 s-1 for 5,10-methenyltetrahydrofolate (pH 7.6, 30°C, wild-type enzyme); Escherichia coli [Sah 2015]
- 8.6 mM-1 s-1 for 5,10-methenyltetrahydrofolate (pH 7.6, 30°C, mutant enzyme C58Y); Escherichia coli [Sah 2015]
- 9.2 mM-1 s-1 for NADP+ (pH 7.6, 30°C, mutant enzyme C58Y); Escherichia coli [Sah 2015]
- 91.3 mM-1 s-1 for NADP+ (pH 7.6, 30°C, wild-type enzyme); Escherichia coli [Sah 2015]
- 93 mM-1 s-1 for 5,10-methylenetetrahydropteroylglutamate (pH 8.0, 30°C, at saturating concentrations of NAD+ (1.0 mM)); Homo sapiens [Shin 2017]

Specific activity:
- 0.009 µmol/min/mg (mitochondria); Ovis aries [Yoshida 1972]
- 0.011 µmol/min/mg (mitochondria); Bos taurus [Yoshida 1972]
- 0.028 µmol/min/mg (mitochondria); Gallus gallus bankiva [Yoshida 1972]
- 0.029 µmol/min/mg (mitochondria); Elaphe quadrivirgata [Yoshida 1972]
- 0.038 µmol/min/mg (soluble); Bos taurus [Yoshida 1972]
- 0.05 µmol/min/mg (soluble); Ovis aries [Yoshida 1972]
- 0.092 µmol/min/mg (soluble); Elaphe quadrivirgata [Yoshida 1972]
- 0.164 µmol/min/mg (soluble); Gallus gallus bankiva [Yoshida 1972]
- 12.7-42 µmol/min/mg (trifunctional NADP+-dependent enzyme, in various cell lines); Mus musculus [Mackenzie 1988]
- 13.2 µmol/min/mg (dehydrogenase activity of the wild type enzyme); Homo sapiens [Christensen 2009]
- 13.9 µmol/min/mg (dehydrogenase activity of the mutant R653Q); Homo sapiens [Christensen 2009]
- 160 µmol/min/mg; Salmonella enterica subsp. enterica serovar Typhimurium [Dalal 1967]
- 2.4-6.9 µmol/min/mg (bifunctional NAD+-dependent enzyme, in various cell lines); Mus musculus [Mackenzie 1988]
- 2.7-12.9 µmol/min/mg (bifunctional NAD+-dependent enzyme, in various cell lines); Homo sapiens [Mackenzie 1988]
- 22 µmol/min/mg (25 mM MOPS pH 7.3, 2.5 mM formaldehyde, 1 mM NADP+, 30 mM 2-mercaptoethanol, 27°C, 6.3 microM/min/mg activity of the methenyltetrahydrofolate cyclohydrolase); Leishmania major [Murta 2009]
- 22 µmol/min/mg (dehydrogenase activity is measured by following the conversion of 5,10-methylenetetrahydrofolate to 5,10-methenyltetrahydrofolate); Leishmania major [Murta 2009]
- 259 µmol/min/mg; Saccharomyces cerevisiae [Ramasastri 1962]
- 31.2 µmol/min/mg; Escherichia coli [Dev 1978]
- 310 µmol/min/mg (assays at 37°C); Moorella thermoacetica [Ljungdahl 1980]
- 32.5 µmol/min/mg; Pisum sativum [Cossins 1993]
- 362 µmol/min/mg; Moorella thermoacetica [O'Brien 1973]
- 6.53 µmol/min/mg; Mus musculus [Gardam 1988]
- 61 µmol/min/mg; Sus scrofa [MacKenzie 1980]
- 720 µmol/min/mg (at 60°C growth temperature); Moorella thermoacetica [Ljungdahl 1980]
- 8-17.9 µmol/min/mg (trifuncional NADP+-dependent enzyme, in various cell lines); Homo sapiens [Mackenzie 1988]
- 8.1 µmol/min/mg (trifunctional enzyme, human liver); Homo sapiens [Mackenzie 1988]
- 97.4 µmol/min/mg (recombinant bifunctional enzyme); Photobacterium phosphoreum [Pawelek 1996]

Function:
- MTFHD2 isozyme has been named NAD+-dependent methylenetetrahydrofolate dehydrogenase-methenyltetrahydrofolate cyclohydrolase but in fact exhibits dehydrogenase activity with NADP+, albeit with a much higher Km and lower Vmax; Mus musculus, Rattus norvegicus [Shin 2014]
- the amino acid residue Tyr49 contributes to its catalytic activity; Bombyx mori [Haque 2019]
- evolution (the redox cofactor requirements of the isozymes from Mus musculus and Rattus norvegicus are quite similar, both exhibit lower Km values for NAD+ than for NADP+, their NAD+-dependent activities require phosphate and Mg2+, and their NADP+-dependent activities are inhibited by phosphate); Mus musculus, Rattus norvegicus [Shin 2014]
- metabolism (cytosolic protein with role in cytosolic purine synthesis, ubiquitously expressed in all mammalian cells); Homo sapiens [Christensen 2008]
- metabolism (mitochondrial protein with role in cytosolic purine synthesis (main switch for format production in mitochondria) during embryonic development and in cells undergoing rapid growth, not expressed in differentiated cells); Homo sapiens [Christensen 2008]
- metabolism (product of the bifuncional enzyme, 10-formyl tetrahydrofolate, is not essential for de novo purine synthesis in Leishmania and other parasitic protozoans contrary to other organisms, it is utilized for methionyl-tRNA formulation in mitochondria, the bifunctional enzyme product is essential for Leishmania major and may even reveal novel pathways); Leishmania major [Murta 2009]
- metabolism (the dehydrogenase activity of FolD catalyses NADP+-dependent oxidation of 5,10-methylenetetrahydrofolate to 5,10-methenyltetrahydrofolate. The 5,10-methenyltetrahydrofolate cyclohydrolase activity in Clostridium perfringens is provided by another protein, the 5,10-methylenetetrahydrofolate cyclohydrolase FchA, whose cyclohydrolase activity is 10 times more efficient than that of Eco FolD. Both Clostridium perfringens FolD and FchA are required to substitute for the single bifunctional FolD in Escherichia coli. The simultaneous presence of Clostridium perfringens FolD and FchA is also necessary to rescue an Escherichia coli K16 folD deletion strain for its formate and glycine auxotrophies, and to alleviate its susceptibility to trimethoprim (an antifolate drug) or UV light); Clostridium perfringens [Aluri 2016]
- metabolism (the enzyme is involved in folate pathway. It is involved in mitochondrial NADPH production. It is proposed that isoenzyme MTHFD2 may be expressed to boost flux through the mitochondrial folate pathway during early periods of embryogenesis when isoenzyme MTHFD2L alone is not sufficient to support high rates of cell proliferation); Homo sapiens [Shin 2017]
- metabolism (the enzyme is involved in the folate recycling pathway); Escherichia coli [Sah 2018]
- metabolism (the enzyme plays a central role in folate homeostasis and serve as targets for antibacterials); Clostridium perfringens [Aluri 2016]
- metabolism (the mitochondrial methylenetetrahydrofolate dehydrogenase/cyclohydrolase(MTHFD2)-controlled cluster redirects metabolism to glycine synthesis to replenish purine nucleotides. Since endothelial cells secrete purines in response to oxPAPC, the MTHFD2-controlled response maintains endothelial ATP. Accordingly, MTHFD2-dependent glycine synthesis is a prerequisite for angiogenesis. It is proposed that endothelial cells undergo MTHFD2-mediated reprogramming toward serine-glycine and mitochondrial one-carbon metabolism to compensate for the loss of ATP in response to oxidized phospholipids during atherosclerosis); Homo sapiens [Hitzel 2018]
- physiological function (MTHFD2L uses both NAD+ and NADP+ and is expressed in embryonic tissues during neural tube closure. The cofactor specificity allows for rapid response to changing metabolic conditions. MTHFD2 uses Mg2+ and phosphate to convert an NADP+ binding site into an NAD+ binding site. Phosphate binds in close proximity to the 2'-hydroxyl of NAD+ and competes with NADP+ binding. Mg2 plays a role in positioning phosphatei and NAD+); Mus musculus, Rattus norvegicus [Shin 2014]
- physiological function (unlike the bifunctional enzyme FolD of Escherichia coli, and contrary to its annotated bifunctional nature, Clostridium perfringens FolD is a monofunctional 5,10-CH2-THF dehydrogenase. The dehydrogenase activity of Clostridium perfringens FolD is about five times more efficient than that of Escherichia coli FolD. FolD plays an important role in maintaining the NADP+/NADPH ratio); Clostridium perfringens [Aluri 2016]

Enzyme: EC 1.5.1.5: methylenetetrahydrofolate dehydrogenase (NADP+).

References:
[Paukert 1980] Paukert, J.L.; Rabinowitz, J.C. Formyl-methenyl-methylenetetrahydrofolate synthetase (combined): a multifunctional protein in eukaryotic folate metabolism (1980), Methods Enzymol., 66, 616-626.
[Cossins 1993] Cossins, E.A.; Kirk, C.D.; Imeson, H.C.; Zheng, L.l. Enzymes for synthesis of 10-formyltetrahydrofolate in plants. Characterization of a monofunctional 10-formyltetrahydrofolate synthetase and copurification of 5,10-methylenetetrahydrofolate dehydrogenase and 5,10-methenyltetrahydrofolate cyclohydrolase activities (1993), Adv. Exp. Med. Biol., 338, 707-710.
[Villar 1985] Villar, E.; Schuster, B.; Peterson, D.; Schirch, V. C1-Tetrahydrofolate synthase from rabbit liver. Structural and kinetic properties of the enzyme and its two domains (1985), J. Biol. Chem., 260, 2245-2252.
[Cohen 1978] Cohen, L.; MacKenzie, R.E. Methylenetetrahydrofolate dehydrogenase-methenyltetrahydrofolate cyclohydrolase-formyltetrahydrofolate synthetase from porcine liver. Interaction between the dehydrogenase and cyclohydrolase activities of the multifunctional enzyme (1978), Biochim. Biophys. Acta, 522, 311-317.
[Tan 1977] Tan, L.U.L.; Drury, E.J.; MacKenzie, R.E. Methylenetetrahydrofolate dehydrogenase-methenyltetrahydrofolate cyclohydrolase-formyltetrahydrofolate synthetase. A multifunctional protein from porcine liver (1977), J. Biol. Chem., 252, 1117-1122.
[Kirk 1995] Kirk, C.D.; Chen, L.; Imeson, H.C.; Cossins, E.A. A 5,10-methylenetetrahydrofolate dehydrogenase: 5,10-methenyltetrahydrofolate cyclohydrolase protein from Pisum sativum (1995), Phytochemistry, 39, 1309-1317.
[Pawelek 1996] Pawelek, P.D.; MacKenzie, R.E. Methylenetetrahydrofolate dehydrogenase-cyclohydrolase from Photobacterium phosphoreum shares properties with a mammalian mitochondrial homologue (1996), Biochim. Biophys. Acta, 1296, 47-54.
[Mackenzie 1988] Mackenzie, R.E.; Mejia, N.; Yang, X.M. Methylenetetrahydrofolate dehydrogenases in normal and transformed mammalian cells (1988), Adv. Enzyme Regul., 27, 31-39.
[Albrecht 1968] Albrecht, A.M.; Pearce, F.K.; Hutchinson, D.J. Methylenetetrahydrofolate dehydrogenase of the amethopterin-resistant strain Streptococcus faecium var. durans A and its repressibility by serine (1968), J. Bacteriol., 95, 1779-1789.
[Dev 1978] Dev, I.K.; Harvey, R.J. A complex of N5,N10-methylenetetrahydrofolate dehydrogenase and N5,N10-methenyltetrahydrofolate cyclohydrolase in Escherichia coli. Purification, subunit structure, and allosteric inhibition by N10-formyltetrahydrofolate (1978), J. Biol. Chem., 253, 4245-4253.
[Harvey 1975] Harvey, R.J.; Dev, I.K. Regulation in the folate pathway of Escherichia coli (1975), Adv. Enzyme Regul., 13, 99-124.
[Ljungdahl 1980] Ljungdahl, L.G.; O'Brien, W.E.; Moore, M.R.; Liu, M.T. Methylenetetrahydrofolate dehydrogenase from Clostridium formicoaceticum and methylenetetrahydrofolate dehydrogenase, methenyltetrahydrofolate cyclohydrolase (combined) from Clostridium thermoaceticum (1980), Methods Enzymol., 66, 599-609.
[Uyeda 1967] Uyeda, K.; Rabinowitz, J.C. Enzymes of clostridial purine fermentation. Methylenetetrahydrofolate dehydrogenase (1967), J. Biol. Chem., 242, 4378-4385.
[O'Brien 1973] O'Brien, W.E.; Brewer, J.M.; Ljungdahl, L.G. Purification and characterization of thermostable 5,10-methylenetetrahydrofolate dehydrogenase from Clostridium thermoaceticum (1973), J. Biol. Chem., 248, 403-408.
[Dalal 1967] Dalal, F.R.; Gots, J.S. Purification of 5,10-methylenetetrahydrofolate dehydrogenase from Salmonella typhimurium and its inhibition by purine nucleotides (1967), J. Biol. Chem., 242, 3636-3640.
[Ramasastri 1962] Ramasastri, B.V.; Blakley, R.L. 5,10-Methylenetetrahydrofolic dehydrogenase from bakers'yeast (1962), J. Biol. Chem., 237, 1982-1988.
[Yeh 1965] Yeh, Y.C.; Greenberg, D.M. Purification and properties of N5, N10-Methylenetetra-hydrofolate dehydrogenase of calf thymus (1965), Biochim. Biophys. Acta, 105, 279-291.
[MacKenzie 1980] MacKenzie, R.E.; Tan, L.U.L. Methylenetetrahydrofolate dehydrogenase-methenyltetrahydrofolate cyclohydrolase-formyltetrahydrofolate synthetase: a multifunctional protein from porcine liver (1980), Methods Enzymol., 66, 609-615.
[Ross 1984] Ross, J.; Green, J.; Baugh, C.M.; MacKenzie, R.E.; Matthews, R.G. Studies on the polyglutamate specificity of methylenetetrahydrofolate dehydrogenase from pig liver (1984), Biochemistry, 23, 1796-1801.
[Gardam 1988] Gardam, M.A.; Mejia, N.R.; MacKenzie, R.E. The NADP-dependent trifunctional methylenetetrahydrofolate dehydrogenase purified from mouse liver is immunologically distinct from the mouse NAD-dependent [corrected] bifunctional enzyme [published erratum appears in Biochem Cell Biol 1988 May;66(5):459] (1988), Biochem. Cell Biol., 66, 66-70.
[Paukert 1976] Paukert, J.L.; D'Ari Straus, L.; Rabinowitz, J.C. Formyl-methyl-methylenetetrahydrofolate synthetase-(combined). An ovine protein with multiple catalytic activities (1976), J. Biol. Chem., 251, 5104-5111.
[Cossins 1970] Cossins, E.A.; Wong, K.F.; Roos, A.J. Plant N5,N10-methylenetetrahydrofolate dehydrogenase: partial purification and some general properties of the enzyme from germinating pea seedlings (1970), Phytochemistry, 9, 1463-1471.
[Yoshida 1972] Yoshida, T.; Kikuchi, G. Comparative study on major pathways of glycine and serine catabolism in vertebrate livers (1972), J. Biochem., 72, 1503-1516.
[Pelletier J.N.; MacKenzie 1995] Pelletier J.N.; MacKenzie, E. Binding and interconversion of tetrahydrofolates at a single site in the bifunctional methylenetetrahydrofolate dehydrogenase/cyclohydrolase (1995), Biochemistry, 34, 12673-12680.
[Pawelek 1998] Pawelek, P.D.; MacKenzie, R.E. Methenyltetrahydrofolate cyclohydrolase is rate limiting for the enzymatic conversion of 10-formyltetrahydrofolate to 5,10-methylenetetrahydrofolate in bifunctional dehydrogenase-cyclohydrolase enzymes (1998), Biochemistry, 37, 1109-1115.
[Goenrich 2002] Goenrich, M.; Bursy, J.; Hubner, E.; Linder, D.; Schwartz, A.C.; Vorholt, J.A. Purification and characterization of the methylene tetrahydromethanopterin dehydrogenase MtdB and the methylene tetrahydrofolate dehydrogenase FolD from Hyphomicrobium zavarzinii ZV580 (2002), Arch. Microbiol., 177, 299-303.
[Christensen 2009] Christensen, K.E.; Rohlicek, C.V.; Andelfinger, G.U.; Michaud, J.; Bigras, J.L.; Richter, A.; Mackenzie, R.E.; Rozen, R. The MTHFD1 p.Arg653Gln variant alters enzyme function and increases risk for congenital heart defects (2009), Hum. Mutat., 30, 212-220.
[Murta 2009] Murta, S.M.; Vickers, T.J.; Scott, D.A.; Beverley, S.M. Methylene tetrahydrofolate dehydrogenase/cyclohydrolase and the synthesis of 10-CHO-THF are essential in Leishmania major (2009), Mol. Microbiol., 71, 1386-1401.
[Christensen 2008] Christensen, K.E.; Mackenzie, R.E. Mitochondrial methylenetetrahydrofolate dehydrogenase, methenyltetrahydrofolate cyclohydrolase, and formyltetrahydrofolate synthetases (2008), Vitam. Horm., 79, 393-410.
[Eadsforth 2012] Eadsforth, T.C.; Cameron, S.; Hunter, W.N. The crystal structure of Leishmania major N5,N10-methylenetetrahydrofolate dehydrogenase/cyclohydrolase and assessment of a potential drug target (2012), Mol. Biochem. Parasitol., 181, 178-185.
[Shin 2014] Shin, M.; Bryant, J.D.; Momb, J.; Appling, D.R. Mitochondrial MTHFD2L is a dual redox cofactor-specific methylenetetrahydrofolate dehydrogenase/methenyltetrahydrofolate cyclohydrolase expressed in both adult and embryonic tissues (2014), J. Biol. Chem., 289, 15507-15517 .
[Aluri 2016] Aluri, S.; Sah, S.; Miryala, S.; Varshney, U. Physiological role of FolD (methylenetetrahydrofolate dehydrogenase), FchA (methenyltetrahydrofolate cyclohydrolase) and Fhs (formyltetrahydrofolate synthetase) from Clostridium perfringens in a heterologous model of Escherichia coli (2016), Microbiology, 162, 145-155 .
[Sah 2015] Sah, S.; Varshney, U. Impact of mutating the key residues of a bifunctional 5,10-methylenetetrahydrofolate dehydrogenase-cyclohydrolase from Escherichia coli on its activities (2015), Biochemistry, 54, 3504-3513 .
[Shin 2017] Shin, M.; Momb, J.; Appling, D.R. Human mitochondrial MTHFD2 is a dual redox cofactor-specific methylenetetrahydrofolate dehydrogenase/methenyltetrahydrofolate cyclohydrolase (2017), Cancer Metab., 5, 11 .
[Sah 2018] Sah, S.; Shah, R.; Govindan, A.; Varada, R.; Rex, K.; Varshney, U. Utilisation of 10-formyldihydrofolate as substrate by dihydrofolate reductase (DHFR) and 5-aminoimidazole-4-carboxamide ribonucleotide (AICAR) tranformylase/IMP cyclohydrolase (PurH) in Escherichia coli (2018), Microbiology, 164, 982-991 .
[Hitzel 2018] Hitzel, J.; Lee, E.; Zhang, Y.; Bibli, S.I.; Li, X.; Zukunft, S.; Pflueger, B.; Hu, J.; Schuermann, C.; Vasconez, A.E.; Oo, J.A.; Kratzer, A.; Kumar, S.; Rezende, F.; Josipovic, I.; Thomas, D.; Giral, H.; Schreiber, Y.; Geisslinger, G.; Fork, C.; Yang, X.; Sigala, F.; Romanoski, C.E.; Kroll, J.; Jo, H.; Lan, L.a.n.d. Oxidized phospholipids regulate amino acid metabolism through MTHFD2 to facilitate nucleotide release in endothelial cells (2018), Nat. Commun., 9, 2292 .
[Haque 2019] Haque, M.R.; Higashiura, A.; Nakagawa, A.; Hirowatari, A.; Furuya, S.; Yamamoto, K. Molecular structure of a 5,10-methylenetetrahydrofolate dehydrogenase from the silkworm Bombyx mori (2019), FEBS open bio, 9, 618-628 .